Organism: Drosophila sechellia (Fruit fly)

Member: Elongation factor G, mitochondrial, gene mEFG1, UniProt B4HY41
  Location: Mitochondrion
  Function: Mitochondrial GTPase that catalyzes the GTP-dependent ribosomal translocation step during translation elongation. During this step, the ribosome changes from the pre-translocational (PRE) to the post-translocational (POST) state as the newly formed A-site-bound peptidyl-tRNA and P-site-bound deacylated tRNA move to the P and E sites, respectively. Catalyzes the coordinated movement of the two tRNA molecules, the mRNA and conformational changes in the ribosome. Essential during development as it acts as a retrograde signal from mitochondria to the nucleus to slow down cell proliferation if mitochondrial energy output is low (By similarity).
  Evidence for the pathway: by sequence model

Pathway: polypeptide chain elongation (protein biosynthesis) in Drosophila sechellia (Fruit fly).
